POLR2E
Type: protein
Organism: Homo sapiens
Identifier: P19388
Protein name: DNA-directed RNA polymerases I, II, and III subunit RPABC1

Curated causal relations that act on it:
GTF2F2 (General transcription factor IIF subunit 2) up-regulates the activity of POLR2E by binding.
  Evidence (PMID 11278533; Chlorocebus aethiops): Direct Interaction Between the Subunit RAP30 of Transcription Factor IIF (TFIIF) and RNA Polymerase Subunit 5, Which Contributes to the Association Between TFIIF and RNA Polymerase II. we showed that RPB5 binds RAP30 but not RAP74 and associates to TFIIF through the binding to RAP30.